EC 3.1.3.2: acid phosphatase (BRENDA) (part 6 of 16)

Protein in Sus scrofa: studied in [Leake 1982, Naseri 2004, Cox 2007, Elliott 2006, McGeary 2009, Mohd-Pahmi 2011, Hussein 2019]; ACP5 (P09889) [Valizadeh 2004]
Natural substrates and products in Sus scrofa: the enzyme is an iron-binding protein required for maternal/fetal iron transport [Naseri 2004]
Substrates and products in Sus scrofa: 4-methylumbelliferyl phosphate + H2O -> 4-methylumbelliferone + phosphate [Leake 1982]; 4-nitrophenyl phosphate + H2O -> 4-nitrophenol + phosphate [Valizadeh 2004, Naseri 2004, Hussein 2019]; EEY(P)AA + H2O -> EEYAA + phosphate [Valizadeh 2004]; Fmoc-AAY(P)AA + H2O -> Fmoc-AAYAA + phosphate [Valizadeh 2004]; Fmoc-EEY(P)AA + H2O -> Fmoc-EEYAA + phosphate [Valizadeh 2004]; Fmoc-EY(P)A + H2O -> Fmoc-EYA + phosphate [Valizadeh 2004]; Fmoc-KKAY(P)AA + H2O -> Fmoc-KKAYAA + phosphate [Valizadeh 2004]; Fmoc-KKY(P)AA + H2O -> Fmoc-KKYAA + phosphate [Valizadeh 2004]; substrate specificity [Valizadeh 2004]; phospho-L-tyrosine + H2O -> L-tyrosine + phosphate [Valizadeh 2004]; methyl-p-nitrophenyl phosphate + H2O -> p-nitrophenol + methyl phosphate [Cox 2007]; methylphosphate + H2O -> methanol + phosphate [Cox 2007]; p-nitrophenyl phosphate + H2O -> p-nitrophenol + phosphate [Cox 2007, Elliott 2006]; [(decyloxy)(naphthalen-1-yl)methyl]phosphonic acid + H2O -> ? [McGeary 2009]; [(hexyloxy)(naphthalen-1-yl)methyl]phosphonic acid + H2O -> ? [McGeary 2009]; [naphthalen-1-yl(octyloxy)methyl]phosphonic acid + H2O -> ? [McGeary 2009]
Metals and ions in Sus scrofa: Iron (required) [Valizadeh 2004]; Fe2+ (two iron ions per enzyme molecule) [Naseri 2004]
Activators (+) in Sus scrofa: Trypsin (partial cleavage results in 1.7fold enzyme activation) [Naseri 2004]
Inhibitors (-) in Sus scrofa: Chloroquine [Leake 1982]; F- [Leake 1982]; PCMB [Leake 1982]; 4'-O-(2-fluoromalonyl)-L-tyrosine-containing peptides (inhibitory potency, overview) [Valizadeh 2004]; 4'-O-(2-malonyl)-L-tyrosine-containing peptides (inhibitory potency, overview) [Valizadeh 2004]; inhibitor-enzyme interaction [Valizadeh 2004]; phospho-L-tyrosine peptide analogues (inhibitory potency of several Fmoc-O,O-tert-butyl phospho-L-tyrosine analogue peptides, overview) [Valizadeh 2004]; Pepsin (partial cleavage results in enzyme inhibition) [Naseri 2004]; phosphate [Cox 2007]; fluoride (competitive inhibitor independent of pH) [Elliott 2006]; vanadate (non-competitive inhibitor at low pH and non-competitive inhibitor at higher pH) [Elliott 2006]; [(decyloxy)(naphthalen-1-yl)methyl]phosphonic acid [McGeary 2009]; [(hexyloxy)(naphthalen-1-yl)methyl]phosphonic acid [McGeary 2009]; [naphthalen-1-yl(octyloxy)methyl]phosphonic acid [McGeary 2009]; [(butanoylamino)(naphthalen-1-yl)methyl]phosphonic acid [Mohd-Pahmi 2011]; [(decanoylamino)(naphthalen-1-yl)methyl]phosphonic acid [Mohd-Pahmi 2011]; [(dodecanoylamino)(naphthalen-1-yl)methyl]phosphonic acid [Mohd-Pahmi 2011]; [(heptanoylamino)(naphthalen-1-yl)methyl]phosphonic acid [Mohd-Pahmi 2011]; [(hexadecanoylamino)(naphthalen-1-yl)methyl]phosphonic acid [Mohd-Pahmi 2011]; [naphthalen-1-yl(octanoylamino)methyl]phosphonic acid [Mohd-Pahmi 2011]; [naphthalen-1-yl(tetradecanoylamino)methyl]phosphonic acid [Mohd-Pahmi 2011]; 1-benzyl-1H-1,2,3-triazole-4-carboxylic acid [Hussein 2019]; 1-[(2-chlorophenyl)methyl]-1H-1,2,3-triazole-4-carboxylic acid [Hussein 2019]; 1-[(4-chlorophenyl)methyl]-1H-1,2,3-triazole-4-carboxylic acid [Hussein 2019]; 1-[(4-methoxyphenyl)methyl]-1H-1,2,3-triazole-4-carboxylic acid [Hussein 2019]; 1-[(4-methylphenyl)methyl]-1H-1,2,3-triazole-4-carboxylic acid [Hussein 2019]; 1-[(naphthalen-1-yl)methyl]-1H-1,2,3-triazole-4-carboxylic acid [Hussein 2019]
Ki in Sus scrofa: 4.1 mM for phosphate (using methyl-p-nitrophenyl phosphate as a substrate, at pH 4.9) [Cox 2007]; 0.04 mM for vanadate (at pH 5.5) [Elliott 2006]; 5.99 mM for fluoride (competitive inhibition at pH 6.2) [Elliott 2006]; 0.008 mM for [naphthalen-1-yl(tetradecanoylamino)methyl]phosphonic acid (pH 4.9, competitive inhibition constant, temperature not specified in the publication) [Mohd-Pahmi 2011]; 0.01 mM for [(decanoylamino)(naphthalen-1-yl)methyl]phosphonic acid (pH 4.9, competitive inhibition constant, temperature not specified in the publication) [Mohd-Pahmi 2011]; 0.013 mM for [(hexadecanoylamino)(naphthalen-1-yl)methyl]phosphonic acid (pH 4.9, competitive inhibition constant, temperature not specified in the publication) [Mohd-Pahmi 2011]; 0.021 mM for [(dodecanoylamino)(naphthalen-1-yl)methyl]phosphonic acid (pH 4.9, competitive inhibition constant, temperature not specified in the publication) [Mohd-Pahmi 2011]; 0.044 mM for [naphthalen-1-yl(octanoylamino)methyl]phosphonic acid (pH 4.9, competitive inhibition constant, temperature not specified in the publication) [Mohd-Pahmi 2011]; 0.116 mM for [(heptanoylamino)(naphthalen-1-yl)methyl]phosphonic acid (pH 4.9, competitive inhibition constant, temperature not specified in the publication) [Mohd-Pahmi 2011]; 0.363 mM for [(butanoylamino)(naphthalen-1-yl)methyl]phosphonic acid (pH 4.9, competitive inhibition constant, temperature not specified in the publication) [Mohd-Pahmi 2011]; 0.013 mM for 1-[(4-chlorophenyl)methyl]-1H-1,2,3-triazole-4-carboxylic acid (at pH 4.9 and 25°C) [Hussein 2019]; 0.023 mM for 1-benzyl-1H-1,2,3-triazole-4-carboxylic acid (at pH 4.9 and 25°C) [Hussein 2019]; 0.048 mM for 1-[(4-methoxyphenyl)methyl]-1H-1,2,3-triazole-4-carboxylic acid (at pH 4.9 and 25°C) [Hussein 2019]; 0.076 mM for 1-[(4-methylphenyl)methyl]-1H-1,2,3-triazole-4-carboxylic acid (at pH 4.9 and 25°C) [Hussein 2019]; 0.184 mM for 1-[(naphthalen-1-yl)methyl]-1H-1,2,3-triazole-4-carboxylic acid (at pH 4.9 and 25°C) [Hussein 2019]; 0.276 mM for 1-[(2-chlorophenyl)methyl]-1H-1,2,3-triazole-4-carboxylic acid (at pH 4.9 and 25°C) [Hussein 2019]
IC50 in Sus scrofa: 0.02 mM for [(decyloxy)(naphthalen-1-yl)methyl]phosphonic acid (pH 4.9) [McGeary 2009]; 0.03 mM for [naphthalen-1-yl(octyloxy)methyl]phosphonic acid (pH 4.9) [McGeary 2009]; 0.43 mM for [(hexyloxy)(naphthalen-1-yl)methyl]phosphonic acid (pH 4.9) [McGeary 2009]
KM in Sus scrofa: 0.02 mM for 4-methylumbelliferyl phosphate [Leake 1982]; kinetics [Valizadeh 2004]; 0.006 mM for Fmoc-EEY(P)AA (pH 2.5, 25°C) [Valizadeh 2004]; 0.008 mM for Fmoc-EY(P)A (pH 2.5, 25°C) [Valizadeh 2004]; 0.048 mM for Fmoc-EY(P)A (pH 4.9, 25°C) [Valizadeh 2004]; 0.075 mM for Fmoc-EEY(P)AA (pH 4.9, 25°C) [Valizadeh 2004]; 0.12 mM for Fmoc-AAY(P)AA (pH 4.9, 25°C) [Valizadeh 2004]; 0.14 mM for EEY(P)AA (pH 2.5, 25°C) [Valizadeh 2004]; 0.31 mM for EEY(P)AA (pH 4.9, 25°C) [Valizadeh 2004]; 0.95 mM for Fmoc-KKAY(P)AA (pH 4.9, 25°C) [Valizadeh 2004]; 1.25 mM for p-nitrophenyl phosphate (at pH 4.9) [Cox 2007]; 110 mM for methyl-p-nitrophenyl phosphate (at pH 4.9) [Cox 2007]; 138 mM for methylphosphate (at pH 4.9) [Cox 2007]; 3.7 mM for p-nitrophenyl phosphate (at pH 4.9) [Elliott 2006]; 7 mM for p-nitrophenyl phosphate (at pH 6.2) [Elliott 2006]; 0.02 mM for [(decyloxy)(naphthalen-1-yl)methyl]phosphonic acid (pH 4.9) [McGeary 2009]; 0.03 mM for [naphthalen-1-yl(octyloxy)methyl]phosphonic acid (pH 4.9) [McGeary 2009]; 2.65 mM for [(hexyloxy)(naphthalen-1-yl)methyl]phosphonic acid (pH 4.9) [McGeary 2009]
kcat in Sus scrofa: 25 s-1 for Fmoc-EY(P)A (pH 2.5, 25°C) [Valizadeh 2004]; 31 s-1 for Fmoc-EY(P)A (pH 4.9, 25°C) [Valizadeh 2004]; 35 s-1 for Fmoc-EEY(P)AA (pH 2.5, 25°C) [Valizadeh 2004]; 65 s-1 for EEY(P)AA (pH 2.5, 25°C) [Valizadeh 2004]; 79 s-1 for EEY(P)AA (pH 4.9, 25°C) [Valizadeh 2004]; 100 s-1 for Fmoc-AAY(P)AA (pH 4.9, 25°C) [Valizadeh 2004]; 120 s-1 for Fmoc-EEY(P)AA (pH 4.9, 25°C) [Valizadeh 2004]; 170 s-1 for Fmoc-KKAY(P)AA (pH 4.9, 25°C) [Valizadeh 2004]; 17 s-1 for methylphosphate (at pH 4.9) [Cox 2007]; 470 s-1 for p-nitrophenyl phosphate (at pH 4.9) [Cox 2007]; 542 s-1 for methyl-p-nitrophenyl phosphate (at pH 4.9) [Cox 2007]
Specific activity in Sus scrofa: 1.5 µmol/min/mg (recombinant enzyme in cell culture medium) [Naseri 2004]; 233 µmol/min/mg (purified recombinant enzyme) [Naseri 2004]
Localisation in Sus scrofa: lysosome [Leake 1982]
Source tissue in Sus scrofa: arterial smooth muscle [Leake 1982]; allantoic fluid [Valizadeh 2004]; uterine endometrium [Naseri 2004]; uterus [Naseri 2004]; kidney [Cox 2007]; uterine fluid [Elliott 2006]
Post-translational modification in Sus scrofa: glycoprotein (recombinant enzyme) [Naseri 2004]
Subunits in Sus scrofa: dimer (1 * 35000-37000 + 1 * 67000, SDS-PAGE) [Naseri 2004]
Molecular weight in Sus scrofa: 67000 Da (1 * 35000-37000 + 1 * 67000, SDS-PAGE) [Naseri 2004]
pH optimum in Sus scrofa: 3-3.5 (highest catalytic efficiency) [Valizadeh 2004]; 5 (assay at) [Naseri 2004]; 4.9 [Cox 2007, Elliott 2006, McGeary 2009]
pH range in Sus scrofa: 3-6 (pH profile) [Valizadeh 2004]
Temperature optimum in Sus scrofa: 37 °C (assay at) [Naseri 2004]
Cloning in Sus scrofa: expression in Spodopetra frugiperda Sf9 cells using the baculovirus infection system, the recombinant enzyme is secreted from the cell culture [Naseri 2004]
Purification in Sus scrofa: to over 95% purity [Valizadeh 2004]; recombinant secreted enzyme 155fold from Sf9 insect cell culture expressing the enzyme by ion exchange, adsorption, and affinity chromatography, and gel filtration [Naseri 2004]; CM-cellulose resin chromatography and Sephadex G-75 gel filtration [Elliott 2006]; CM-cellulose column chromatography and Sephadex S-300 gel filtration [Hussein 2019]
Names used in Sus scrofa: purple acid phosphatase [Valizadeh 2004, Naseri 2004, Cox 2007, Elliott 2006, McGeary 2009, Hussein 2019]; PAP [Naseri 2004, Cox 2007, Elliott 2006, Mohd-Pahmi 2011, Hussein 2019]; Uf [Naseri 2004]; uteroferrin [Naseri 2004, Cox 2007]; pPAP [McGeary 2009]; acid phosphatase [Mohd-Pahmi 2011]; tartrate-resistant acid phosphatase [Hussein 2019]

Protein in Glycine max: studied in [Ullah 1988, Ferreira 2000, Nicanuzia dos Prazeres 2004]; O49855, VSP25 (P10742) (O49855: APase; VSP25 (P10742): VSPalpha, i.e. VSP25, fragment) [Leelapon 2004]
Natural substrates and products in Glycine max: diphosphate + H2O -> 2 phosphate (might be a physiological substrate during germination) [Nicanuzia dos Prazeres 2004]; VSPalpha functions as temporary storage reserve and as plant acid phosphatase [Leelapon 2004]
Substrates and products in Glycine max: 2-glycerophosphate + H2O -> glycerol + phosphate [Ullah 1988]; ATP + H2O -> ADP + phosphate [Ullah 1988]; bis(p-nitrophenyl) phosphate + H2O -> ? [Ullah 1988]; Na2H2P2O7 + H2O -> ? [Ullah 1988]; p-nitrophenyl phosphate + H2O -> p-nitrophenol + phosphate [Ullah 1988]; phenyl phosphate + H2O -> phenol + phosphate [Ullah 1988]; 4-nitrophenyl phosphate -> 4-nitrophenol + phosphate [Ferreira 2000]; 4-nitrophenyl phosphate + H2O -> 4-nitrophenol + phosphate [Nicanuzia dos Prazeres 2004, Leelapon 2004]; D-glucose 6-phosphate + H2O -> D-glucose + phosphate (low activity in germinating seed extracts) [Nicanuzia dos Prazeres 2004]; diphosphate + H2O -> 2 phosphate [Nicanuzia dos Prazeres 2004]; phospho-L-tyrosine + H2O -> L-tyrosine + phosphate (low activity in germinating seed extracts) [Nicanuzia dos Prazeres 2004]; phosphoenolpyruvate + H2O -> pyruvate + phosphate (low activity in germinating seed extracts) [Nicanuzia dos Prazeres 2004]; ADP + H2O -> AMP + phosphate [Leelapon 2004]; FMN + H2O -> flavin nucleoside + phosphate [Leelapon 2004]; GMP + H2O -> guanosine + phosphate [Leelapon 2004]; GMP + H2O -> guanosine + phosphate (best substrate, recombinant enzyme) [Leelapon 2004]; ADP, FMN, and triphosphate are no substrates [Leelapon 2004]; no activity with triphosphate [Leelapon 2004]; phospho-L-tyrosine + H2O -> L-tyrosine + phosphate [Leelapon 2004]
Metals and ions in Glycine max: Mg2+ [Leelapon 2004]
Inhibitors (-) in Glycine max: phosphate (competitive) [Ullah 1988, Ferreira 2000]; fluoride (competitive) [Ferreira 2000]; m-vanadate [Ferreira 2000]; molybdate (competitive) [Ferreira 2000]; o-vanadate (competitive) [Ferreira 2000]; PCMB [Ferreira 2000]; cAMP [Leelapon 2004]; GMP [Leelapon 2004]
Ki in Glycine max: 0.000025 mM for molybdate (pH 5.0, 37°C, isoenzyme AP2) [Ferreira 2000]; 0.000032 mM for molybdate (pH 5.0, 37°C, isoenzyme AP3A) [Ferreira 2000]; 0.00005 mM for molybdate (pH 5.0, 37°C, isoenzyme AP1 and AP3B) [Ferreira 2000]; 0.01 mM for o-vanadate (pH 5.0, 37°C, isoenzyme AP2) [Ferreira 2000]; 0.0128 mM for o-vanadate (pH 5.0, 37°C, isoenzyme AP1) [Ferreira 2000]; 0.0243 mM for o-vanadate (pH 5.0, 37°C, isoenzyme AP3A) [Ferreira 2000]; 0.0369 mM for o-vanadate (pH 5.0, 37°C, isoenzyme AP3B) [Ferreira 2000]; 0.25 mM for phosphate (pH 5.0, 37°C, isoenzyme AP1 and AP3A) [Ferreira 2000]; 0.25 mM for fluoride (pH 5.0, 37°C, isoenzyme AP3A) [Ferreira 2000]; 0.5 mM for fluoride (pH 5.0, 37°C, isoenzyme AP2) [Ferreira 2000]; 0.75 mM for fluoride (pH 5.0, 37°C, isoenzyme AP3B) [Ferreira 2000]; 0.8 mM for phosphate (pH 5.0, 37°C, isoenzyme AP2) [Ferreira 2000]; 2.4 mM for phosphate (pH 5.0, 37°C, isoenzyme AP3B) [Ferreira 2000]; 0.015 mM for GMP (pH 6.0, 37°C, recombinant GST-tagged enzyme) [Leelapon 2004]
KM in Glycine max: 0.07 mM for p-nitrophenyl phosphate [Ullah 1988]; 0.085 mM for Na2H2P2O7 [Ullah 1988]; 0.125 mM for ATP [Ullah 1988]; 0.3 mM for Phenyl phosphate [Ullah 1988]; 0.4 mM for 2-glycerophosphate [Ullah 1988]; 1 mM for bis(p-nitrophenyl)phosphate [Ullah 1988]; 0.9 mM for GMP (pH 6.0, 37°C, recombinant enzyme) [Leelapon 2004]; 8.8 mM for 4-nitrophenol phosphate (pH 6.0, 37°C, recombinant enzyme) [Leelapon 2004]
kcat in Glycine max: 125 s-1 for 2-glycerophosphate [Ullah 1988]; 188 s-1 for ATP [Ullah 1988]; 219 s-1 for Phenyl phosphate [Ullah 1988]; 232 s-1 for Na2H2P2O7 [Ullah 1988]; 430 s-1 for p-nitrophenyl phosphate [Ullah 1988]; 700 s-1 for bis(p-nitrophenyl) phosphate [Ullah 1988]
Specific activity in Glycine max: 4.8 µmol/min/mg (28°C, seedling) [Nicanuzia dos Prazeres 2004]; 0.5 µmol/min/mg (purified recombinant enzyme, substrate phospho-L-tyrosine) [Leelapon 2004]; 3.2 µmol/min/mg (purified recombinant enzyme, substrate 4-nitrophenyl phosphate) [Leelapon 2004]; 20 µmol/min/mg (purified recombinant S106D mutant enzyme, substrate phospho-L-tyrosine) [Leelapon 2004]; 22.6 µmol/min/mg (purified recombinant enzyme, substrate GMP) [Leelapon 2004]; 35 µmol/min/mg (purified recombinant S106D mutant enzyme, substrate 4-nitrophenyl phosphate) [Leelapon 2004]; 72.1 µmol/min/mg (purified recombinant GST-tagged enzyme, substrate 4-nitrophenyl phosphate) [Leelapon 2004]; 439 µmol/min/mg (purified recombinant S106D mutant enzyme, substrate GMP) [Leelapon 2004]; 845 µmol/min/mg (purified recombinant detagged enzyme, substrate GMP) [Leelapon 2004]
Source tissue in Glycine max: cotyledon [Ullah 1988, Nicanuzia dos Prazeres 2004]; seed (4 isoenzymes: AP1, AP2, AP3A and AP3B) [Ferreira 2000]; hypocotyl [Nicanuzia dos Prazeres 2004]; root [Nicanuzia dos Prazeres 2004]; seed (germinating, enzyme activity during germination, overview) [Nicanuzia dos Prazeres 2004]; seedling [Nicanuzia dos Prazeres 2004]; root nodule (APase) [Leelapon 2004]
Variants in Glycine max: S106D (site-directed mutagenesis of VSPalpha, the mutation increases the enzyme activity about 20fold with substrate GMP compared to the wild-type enzyme) [Leelapon 2004]
Subunits in Glycine max: monomer (1 * 53000, SDS-PAGE) [Ullah 1988]; x * 27000, recombinant enzyme, SDS-PAGE [Leelapon 2004]
Molecular weight in Glycine max: 53000 Da (gel filtration) [Ullah 1988]; 27000 Da (x * 27000, recombinant enzyme, SDS-PAGE) [Leelapon 2004]
pH optimum in Glycine max: 5 [Ullah 1988]; 6 [Leelapon 2004]; 6 (assay at) [Leelapon 2004]
Temperature optimum in Glycine max: 60 °C [Ullah 1988]; 28 °C [Nicanuzia dos Prazeres 2004]; 37 °C (assay at) [Leelapon 2004]
Temperature range in Glycine max: 22-28 °C [Nicanuzia dos Prazeres 2004]
Thermal stability in Glycine max: 68 °C (10 min, complete loss of activity) [Ullah 1988]
Stability in Glycine max: 50-60% loss of activity after two freeze-thaw cycles [Ullah 1988]
Storage in Glycine max: 0°C, stable for at least 4 weeks [Ullah 1988]; 5°C, crude enzyme extracts from germinating seeds, 3 months, loss of 27% of activity [Nicanuzia dos Prazeres 2004]
Cloning in Glycine max: DNA and amino acid sequence determination and analysis, phylogenetic analysis, expression of GST-tagged wild-type and mutant APase in Escherichia coli strain BL21(DE3) [Leelapon 2004]; DNA and amino acid sequence determination and analysis, phylogenetic analysis, expression of GST-tagged wild-type and mutant VSPalpha in Escherichia coli strain BL21(DE3) [Leelapon 2004]
Purification in Glycine max: recombinant GST-tagged wild-type and mutant APase 3.0fold from Escherichia coli strain BL21(DE3) by ammonium sulfate precipitation and ion exchange chromatography [Leelapon 2004]; recombinant GST-tagged wild-type and mutant VSPalpha from Escherichia coli strain BL21(DE3) by ammonium sulfate precipitation and ion exchange chromatography, or by glutathione affinity chromatography [Leelapon 2004]
Names used in Glycine max: APase [Leelapon 2004]; VSPalpha belongs to the haloacid dehalogenase superfamily [Leelapon 2004]; vegetative storage protein alpha [Leelapon 2004]; VSP25 [Leelapon 2004]; VSPalpha [Leelapon 2004]

Protein in Francisella tularensis: studied in [Reilly 1996, Felts 2006, Crowe 2010]; highly infectious respiratory burst-inhibiting pathogenic bacterium [Felts 2005]; human pathogen causing tularemia, gene acpA [Reilly 2006]
Substrates and products in Francisella tularensis: 4-methylumbelliferyl phosphate + H2O -> 4-methylumbelliferone + phosphate [Reilly 1996]; AMP + H2O -> adenosine + phosphate (93% of the activity with 4-methylumbelliferyl phosphate) [Reilly 1996]; ATP + H2O -> ADP + phosphate (89% of the activity with 4-methylumbelliferyl phosphate) [Reilly 1996]; D-fructose 1,6-diphosphate + H2O -> ? (76% of the activity with 4-methylumbelliferyl phosphate) [Reilly 1996]; D-fructose 6-phosphate + H2O -> D-fructose + phosphate (60% of the activity with 4-methylumbelliferyl phosphate) [Reilly 1996]; D-mannose 6-phosphate + H2O -> D-mannose + phosphate (85% of the activity with 4-methylumbelliferyl phosphate) [Reilly 1996]; D-ribose 5-phosphate + H2O -> D-ribose + phosphate (56% of the activity with 4-methylumbelliferyl phosphate) [Reilly 1996]; Glucose 6-phosphate + H2O -> Glucose + phosphate (76% of the activity with 4-methylumbelliferyl phosphate) [Reilly 1996]; inositol 1,4,5-triphosphate + H2O -> ? (15% of the activity with 4-methylumbelliferyl phosphate) [Reilly 1996]; inositol 1-phosphate + H2O -> inositol + phosphate (93% of the activity with 4-methylumbelliferyl phosphate) [Reilly 1996]; inositol 4-phosphate + H2O -> inositol + phosphate (28% of the activity with 4-methylumbelliferyl phosphate) [Reilly 1996]; inositol cyclic phosphate + H2O -> ? (3% of the activity with 4-methylumbelliferyl phosphate) [Reilly 1996]; NADP+ + H2O -> NAD+ + phosphate (beta-NADP+, 63% of the activity with 4-methylumbelliferyl phosphate) [Reilly 1996]; O-phosphoserine + H2O -> Ser + phosphate (79% of the activity with 4-methylumbelliferyl phosphate) [Reilly 1996]; p-nitrophenyl phosphate + H2O -> p-nitrophenol + phosphate (89% of the activity with 4-methylumbelliferyl phosphate) [Reilly 1996]; phenyl phosphate + H2O -> phenol + phosphate (98% of the activity with 4-methylumbelliferyl phosphate) [Reilly 1996]; phospho-L-tyrosine + H2O -> L-tyrosine + phosphate [Reilly 1996, Reilly 2006]; phosphoenolpyruvate + H2O -> pyruvate + phosphate (82% of the activity with 4-methylumbelliferyl phosphate) [Reilly 1996]; phosphothreonine + H2O -> Thr + phosphate (51% of the activity with 4-methylumbelliferyl phosphate) [Reilly 1996]; pyridoxal 5'-phosphate + H2O -> pyridoxal + phosphate (58% of the activity with 4-methylumbelliferyl phosphate) [Reilly 1996]; 3'-GMP + H2O -> guanosine + phosphate [Reilly 2006]; 3'-TMP + H2O -> thymidine + phosphate [Reilly 2006]; 4-methylumbelliferyl phosphate + H2O -> 4-methylumbelliferol + phosphate [Reilly 2006]
Substrates and products in Francisella tularensis: 4-nitrophenyl phosphate + H2O -> 4-nitrophenol + phosphate [Reilly 2006, Crowe 2010]; 4-nitrophenyl phosphorylcholine + H2O -> 4-nitrophenyl choline + phosphate (at pH 7.4,synthetic substrate) [Reilly 2006]; 5'-GMP + H2O -> guanosine + phosphate [Reilly 2006]; 5'-UMP + H2O -> uridine + phosphate [Reilly 2006]; ADP + H2O -> AMP + phosphate (low activity) [Reilly 2006]; AMP + H2O -> adenosine + phosphate [Reilly 2006]; ATP + H2O -> ADP + phosphate [Reilly 2006]; D-fructose 1,6-bisphosphate + H2O -> ? + phosphate [Reilly 2006]; substrate specificity [Reilly 2006]; NADP+ + H2O -> NAD+ + phosphate [Reilly 2006, Felts 2006]; phospho-L-threonine + H2O -> L-threonine + phosphate [Reilly 2006]; phosphoenolpyruvate + H2O -> pyruvate + phosphate [Reilly 2006]; D-ribose 5-phosphate + H2O -> D-ribose + phosphate [Felts 2006]; p-nitrophenyl phosphate + H2O -> p-nitrophenol + phosphate [Felts 2006]; p-nitrophenyl phosphorylcholine + H2O -> p-nitrophenol + phosphorylcholine [Felts 2006]; phosphocholine + H2O -> choline + phosphate [Crowe 2010]; thiamine diphosphate + 2 H2O -> thiamine + 2 phosphate [Crowe 2010]; thiamine monophosphate + H2O -> thiamine + phosphate [Crowe 2010]
Metals and ions in Francisella tularensis: Co2+ (improves activity) [Crowe 2010]; Fe2+ (improves activity) [Crowe 2010]; Mg2+ (improves activity) [Crowe 2010]; Mn2+ (improves activity) [Crowe 2010]; Zn2+ (improves activity) [Crowe 2010]
Inhibitors (-) in Francisella tularensis: Ag+ (AgNO3) [Reilly 1996]; arsenate [Reilly 1996]; Cu2+ [Reilly 1996]; FeSO4 [Reilly 1996]; Hg2+ [Reilly 1996]; molybdate [Reilly 1996]; Tartrate (tartrate has no effect) [Reilly 1996]; vanadate [Reilly 1996]; Zn2+ [Reilly 1996]; vanadate (competitive) [Felts 2005]; molybdate (strong inhibition) [Reilly 2006]; tungstate (strong inhibition) [Reilly 2006]; vanadate (strong inhibition) [Reilly 2006]; orthovanadate (competitive inhibitor) [Felts 2006]
KM in Francisella tularensis: 0.25 mM for 4-methylumbelliferyl phosphate [Reilly 1996]; 0.27 mM for tyrosine phosphate [Reilly 1996]; 0.15 mM for Thiamine monophosphate (pH 37°C, pH 5.6, 1 mM MgCl2, Vmax: 13.3 micromol/min/mg) [Crowe 2010]; 0.19 mM for thiamine diphosphate (pH 37°C, pH 5.6, 1 mM MgCl2, Vmax: 1.38 micromol/min/mg) [Crowe 2010]; 0.47 mM for phosphocholine (pH 37°C, pH 5.6, 1 mM MgCl2, Vmax: 89.58 micromol/min/mg) [Crowe 2010]; 3.11 mM for 4-nitrophenyl phosphate (pH 37°C, pH 5.6, 1 mM MgCl2, Vmax: 11.84 micromol/min/mg) [Crowe 2010]
kcat in Francisella tularensis: 0.48 s-1 for thiamine diphosphate (pH 37°C, pH 5.6, 1 mM MgCl2, Vmax: 1.38 micromol/min/mg) [Crowe 2010]; 4.48 s-1 for 4-nitrophenyl phosphate (pH 37°C, pH 5.6, 1 mM MgCl2, Vmax: 11.84 micromol/min/mg) [Crowe 2010]; 4.85 s-1 for Thiamine monophosphate (pH 37°C, pH 5.6, 1 mM MgCl2, Vmax: 13.3 micromol/min/mg) [Crowe 2010]; 33.24 s-1 for phosphocholine (pH 37°C, pH 5.6, 1 mM MgCl2, Vmax: 89.58 micromol/min/mg) [Crowe 2010]
Specific activity in Francisella tularensis: 0.0159 µmol/min/mg [Reilly 1996]; 0.0002 µmol/min/mg (purified recombinant enzyme) [Reilly 2006]
Source tissue in Francisella tularensis: high AcpA expression lelvel in the pathogen cell [Felts 2005]
Variants in Francisella tularensis: S175A (no detectable activity) [Felts 2006]
Subunits in Francisella tularensis: monomer [Reilly 1996]; oligomer (x * 57000, recombinant enzyme, SDS-PAGE) [Reilly 2006]; dimer (ultracentrifugation and gel filtration) [Felts 2006]
Molecular weight in Francisella tularensis: 55760 Da (mass spectrometry) [Reilly 1996]; 56000 Da (gel filtration) [Reilly 1996]; 57000 Da (x * 57000, recombinant enzyme, SDS-PAGE) [Reilly 2006]; 136000 Da (analytical ultrafiltration and gel filtration) [Reilly 2006]
pH optimum in Francisella tularensis: 5.9-6.1 [Reilly 2006]
pH range in Francisella tularensis: 5.2-5.6 [Crowe 2010]
Temperature optimum in Francisella tularensis: 37 °C (assay at) [Reilly 2006]
Thermal stability in Francisella tularensis: the enzyme is heat-labile [Reilly 2006]
Crystal structure in Francisella tularensis: recombinant AcpA, crystallization in presence of PEG 1500 with bound inhibitor vanadate resulting in three different crystal forms, X-ray diffraction structure determination and analysis of crystal form III at 1.75 A resolution [Felts 2005]; in complex with orthovanadate, using polyethylene glycol 1500 as the precipitating agent [Felts 2006]
Cloning in Francisella tularensis: gene acpA, DNA and amino acid sequence determination and analysis, expression in Escherichia coli strains DH5alpha, DH10B, and BL21(DE3), optimization of recombinant enzyme production [Reilly 2006]; expressed in Escherichia coli [Felts 2006]; expressed in Escherichia coli as a His-tagged fusion protein [Crowe 2010]
Purification in Francisella tularensis: 12.2fold of recombinant from Escherichia coli strain BL21(DE3) by cation exchange and nickel chelate affinity chromatography [Reilly 2006]; using Ni-NTA chromatography [Crowe 2010]
Names used in Francisella tularensis: AcpA [Felts 2005, Reilly 2006, Felts 2006]; respiratory burst-inhibiting acid phosphatase [Felts 2005]; acid phosphatase A [Reilly 2006, Felts 2006]; AcpB [Crowe 2010]

Protein in Nicotiana tabacum: studied in [Shinshi 1979, Hollander 1971, Kaida 2008, Kaida 2010, Huang 2012]; L. var. Xanthi [Kaida 2003]
Natural substrates and products in Nicotiana tabacum: it is likely that the NtPAP12 and NtPAP21 gene products are wall-bound enzymes at the early stage of regenerating walls in tobacco protoplasts [Kaida 2003]
Substrates and products in Nicotiana tabacum: 5'-ADP + H2O -> AMP + phosphate [Shinshi 1979]; ATP + H2O -> ADP + phosphate [Shinshi 1979]; diphosphate + H2O -> 2 phosphate [Shinshi 1979]; p-nitrophenyl phosphate + H2O -> p-nitrophenol + phosphate [Shinshi 1979, Hollander 1971]; glucose 1-phosphate + H2O -> glucose + phosphate [Hollander 1971]; 4-nitrophenyl phosphate + H2O -> 4-nitrophenol + phosphate [Kaida 2008]; ADP + H2O -> AMP + phosphate [Kaida 2008]; ATP + H2O -> ? [Kaida 2008]; DADE(pY)LIPQQG + H2O -> DADEYLIPQQG + phosphate (tyrosine phosphopeptide) [Kaida 2008]; END(pY)INASL + H2O -> ENDYINASL + phosphate (tyrosine phosphopeptide) [Kaida 2008]; IDP + H2O -> IMP + phosphate [Kaida 2008]; phosphoserine + H2O -> serine + phosphate [Kaida 2008]; phosphotyrosine + H2O -> tyrosine + phosphate [Kaida 2008]; RRA(pT)VA + H2O -> RRATVA + phosphate (serine/threonine phosphopeptide) [Kaida 2008]; 4-nitrophenyl phosphate + H2O -> 4-nitrophenol + phosphate (product: about 158% of the activity with pyridoxal 5'-phosphate) [Huang 2012]; diphosphate + H2O -> 2 phosphate (product: about 156% of the activity with pyridoxal 5'-phosphate) [Huang 2012]; pyridoxal 5'-phosphate + H2O -> pyridoxal + phosphate [Huang 2012]; pyridoxamine 5'-phosphate + H2O -> pyridoxamine + phosphate (product: about 50% of the activity with pyridoxal 5'-phosphate) [Huang 2012]; pyridoxine 5'-phosphate + H2O -> pyridoxine + phosphate (product: about 50% of the activity with pyridoxal 5'-phosphate) [Huang 2012]
Metals and ions in Nicotiana tabacum: Fe2+ (enzyme contains) [Kaida 2008]; Ca2+ (1 mM, 179% of initial activity) [Huang 2012]; Mg2+ (most effective dimetal ion for catalysis under saturating substrate concentrations, 1 mM, 215% of initial activity) [Huang 2012]; Mn2+ (1 mM, 154% of initial activity) [Huang 2012]; a divalent metal ion is required for activity [Huang 2012]
Inhibitors (-) in Nicotiana tabacum: F- [Shinshi 1979, Hollander 1971]; molybdate [Shinshi 1979, Hollander 1971, Kaida 2008]; phosphate [Hollander 1971]; brefeldin A (blocks secretion during wall regeneration) [Kaida 2008]; NaF [Kaida 2008]; vanadate [Kaida 2008]; ZnCl2 [Kaida 2008]; 4-nitrophenyl phosphate (competitive) [Huang 2012]; ATP (1 mM, 29% residual activity, competitive) [Huang 2012]; EDTA (1 mM, 62% residual activity) [Huang 2012]; fluoride (1 mM, 56% residual activity) [Huang 2012]; molybdate (1 mM, 5% residual activity) [Huang 2012]; not inhibitory: levamisole and tartrate [Huang 2012]; phosphate (1 mM, 20% residual activity, competitive) [Huang 2012]; pyridoxal (1 mM, 20% residual activity, competitive) [Huang 2012]
KM in Nicotiana tabacum: 0.56 mM for p-nitrophenyl phosphate [Shinshi 1979]; 0.02 mM for DADE(pY)LIPQQG (pH 5.8, 30°C) [Kaida 2008]; 0.03 mM for END(pY)INASL (pH 5.8, 30°C) [Kaida 2008]; 0.22 mM for RRA(pT)VA (pH 5.8, 30°C) [Kaida 2008]; 0.33 mM for p-nitrophenyl phosphate (pH 5.8, 30°C) [Kaida 2008]; 0.4 mM for ATP (pH 5.8, 30°C) [Kaida 2008]; 0.4 mM for phosphoserine (pH 5.8, 30°C) [Kaida 2008]; 0.41 mM for phosphotyrosine (pH 5.8, 30°C) [Kaida 2008]; 1.45 mM for IDP (pH 5.8, 30°C) [Kaida 2008]; 0.24 mM for pyridoxal 5'-phosphate (pH 5.5, 37°C) [Huang 2012]
kcat in Nicotiana tabacum: 2 s-1 for RRA(pT)VA (pH 5.8, 30°C) [Kaida 2008]; 26.7 s-1 for DADE(pY)LIPQQG (pH 5.8, 30°C) [Kaida 2008]; 26.8 s-1 for phosphoserine (pH 5.8, 30°C) [Kaida 2008]; 32.8 s-1 for END(pY)INASL (pH 5.8, 30°C) [Kaida 2008]; 60.4 s-1 for IDP (pH 5.8, 30°C) [Kaida 2008]; 62.4 s-1 for phosphotyrosine (pH 5.8, 30°C) [Kaida 2008]; 125 s-1 for p-nitrophenyl phosphate (pH 5.8, 30°C) [Kaida 2008]; 133.2 s-1 for ATP (pH 5.8, 30°C) [Kaida 2008]
Specific activity in Nicotiana tabacum: 494 µmol/min/mg (after final purification step) [Kaida 2008]; 1998 µmol/min/mg (pH 5.5, 37°C) [Huang 2012]
Function in Nicotiana tabacum: malfunction (attempted overexpression of the tobacco purple acid phosphatase NtPAP12 in tobacco cells decreases the activity levels of the glycosidases and increases levels of xyloglucan oligosaccharides and cello-oligosaccharides in the apoplast during the exponential phase) [Kaida 2010]; physiological function (purple acid phosphatase controls the activity of alpha-xylosidase and beta-glucosidase, which are responsible for the degradation of xyloglucan oligosaccharides and cello-oligosaccharides in the cell walls) [Kaida 2010]
Localisation in Nicotiana tabacum: cell wall (it is likely that the NtPAP12 and NtPAP21 gene products are wall-bound enzymes at the early stage of regenerating walls in tobacco protoplasts) [Kaida 2003]; protoplast [Kaida 2003]; cell wall (composed as a homotetramer) [Kaida 2008]; cytoplasm (composed as a homodimer) [Kaida 2008]; double-immunofluorescence labeling results show that the enzyme might be translocated through the Golgi apparatus to the walls at the interphase and to the cell plate during cytokinesis [Kaida 2008]
Source tissue in Nicotiana tabacum: cell culture [Shinshi 1979]; leaf [Hollander 1971, Huang 2012]; cell culture (cell line XD-6) [Kaida 2003]; XD-6 cell [Kaida 2003]
Post-translational modification in Nicotiana tabacum: glycoprotein [Shinshi 1979]
Subunits in Nicotiana tabacum: monomer (1 * 76000, SDS-PAGE) [Shinshi 1979]; homodimer (2 * 60000, SDS-PAGE in presence of dithiothreitol, in cytoplasm) [Kaida 2008]; homotetramer (4 * 60000, SDS-PAGE in presence of dithiothreitol, in the walls) [Kaida 2008]; dimer (2 * 24900, SDS-PAGE) [Huang 2012]
Molecular weight in Nicotiana tabacum: 74000 Da (gel filtration) [Shinshi 1979]; 76000 Da (1 * 76000, SDS-PAGE) [Shinshi 1979]; 60000 Da (2 * 60000, SDS-PAGE in presence of dithiothreitol, in cytoplasm) [Kaida 2008]; 60000 Da (4 * 60000, SDS-PAGE in presence of dithiothreitol, in the walls) [Kaida 2008]; 220000 Da (tetramer, SDS-PAGE under non-reducing conditions) [Kaida 2008]; 24900 Da (2 * 24900, SDS-PAGE) [Huang 2012]; 50000 Da (gel filtration) [Huang 2012]
pH optimum in Nicotiana tabacum: 4.7 (0.2 M acetate buffer, hydrolysis of p-nitrophenyl phosphate) [Shinshi 1979]; 5.8 (assay at) [Kaida 2008, Kaida 2010]; 5.5 [Huang 2012]
Temperature optimum in Nicotiana tabacum: 30 °C (assay at) [Kaida 2008, Kaida 2010]; 50 °C [Huang 2012]
pH stability in Nicotiana tabacum: 5-6 (37°C for 2 h, more than 80% of total activities) [Huang 2012]
Thermal stability in Nicotiana tabacum: 37 °C (citric acid-sodium citrate buffer, pH 5.5, fully stable at least for 120 min) [Huang 2012]; 50 °C (half-life around 50 min) [Huang 2012]
Cloning in Nicotiana tabacum: recombinant protein is overexpressed in Saccharomyces cerevisiae [Kaida 2010]
Purification in Nicotiana tabacum: acid phosphatase is eluted from a hydroxyapatite column. First and second butyl-Toyopearl columns are subjected to gel filtration on Superdex 200. The enzyme is purified 213fold [Kaida 2008]
Names used in Nicotiana tabacum: purple acid phosphatase [Kaida 2003, Kaida 2008, Kaida 2010]; NtPAP12 [Kaida 2010]

References:
[Ullah 1988] Ullah, A.H.J.; Gibson, D.M. Purification and characterization of acid phosphatase from cotyledons of germinating soybean seeds (1988), Arch. Biochem. Biophys., 260, 514-520.
[Leake 1982] Leake, D.S.; Heald, B.; Peters, T.J. Properties and subcellular localization of acid phosphatase activity in cultured arterial smooth muscle cells (1982), Eur. J. Biochem., 128, 557-563.
[Shinshi 1979] Shinshi, H.; Kato, K. Purification and properties of acid phosphatase from cultured tobacco cells (1979), Phytochemistry, 18, 243-245.
[Hollander 1971] Hollander, V.P. Acid phosphatases (1971), The Enzymes, 3rd Ed. (Boyer, P. D. , ed. ), 4, 449-498.
[Reilly 1996] Reilly, T.J.; Baron, G.S.; Nano, F.E.; Kuhlenschmidt, M.S. Characterization and sequencing of a respiratory bust-inhibiting acid phosphatase from Francisella tularensis (1996), J. Biol. Chem., 271, 10973-10983.
[Kaida 2003] Kaida, R.; Sage-Ono, K.; Kamada, H.; Okuyama, H.; Syono, K.; Kaneko, T.S. Isolation and characterization of four cell wall purple acid phosphatase genes from tobacco cells (2003), Biochim. Biophys. Acta, 1625, 134-140.
[Ferreira 2000] Ferreira, C.V.; Taga, E.M.; Aoyama, H. Inhibition of acid phosphatase isoforms purified from mature soybean (Glycine max) seeds (2000), J. Enzyme Inhib., 15, 403-410.
[Valizadeh 2004] Valizadeh, M.; Schenk, G.; Nash, K.; Oddie, G.W.; Guddat, L.W.; Hume, D.A.; de Jersey, J.; Burke, T.R.; Hamilton, S. Phosphotyrosyl peptides and analogues as substrates and inhibitors of purple acid phosphatases (2004), Arch. Biochem. Biophys., 424, 154-162.
[Naseri 2004] Naseri, J.I.; Truong, N.T.; Horentrup, J.; Kuballa, P.; Vogel, A.; Rompel, A.; Spener, F.; Krebs, B. Porcine purple acid phosphatase: heterologous expression, characterization, and proteolytic analysis (2004), Arch. Biochem. Biophys., 432, 25-36.
[Felts 2005] Felts, R.L.; Reilly, T.J.; Tanner, J.J. Crystallization of AcpA, a respiratory burst-inhibiting acid phosphatase from Francisella tularensis (2005), Biochim. Biophys. Acta, 1752, 107-110.
[Nicanuzia dos Prazeres 2004] Nicanuzia dos Prazeres, J.; Verissima Ferreira, C.; Aoyama, H. Acid phosphatase activities during the germination of Glycine max seeds (2004), Plant Physiol. Biochem., 42, 15-20.
[Leelapon 2004] Leelapon, O.; Sarath, G.; Staswick, P.E. A single amino acid substitution in soybean VSPalpha increases its acid phosphatase activity nearly 20-fold (2004), Planta, 219, 1071-1079.
[Reilly 2006] Reilly, T.J.; Felts, R.L.; Henzl, M.T.; Calcutt, M.J.; Tanner, J.J. Characterization of recombinant Francisella tularensis acid phosphatase A (2006), Protein Expr. Purif., 45, 132-141.
[Cox 2007] Cox, R.S.; Schenk, G.; Mitic, N.; Gahan, L.R.; Hengge, A.C. Diesterase activity and substrate binding in purple acid phosphatases (2007), J. Am. Chem. Soc., 129, 9550-9551.
[Felts 2006] Felts, R.L.; Reilly, T.J.; Tanner, J.J. Structure of Francisella tularensis AcpA: prototype of a unique superfamily of acid phosphatases and phospholipases C (2006), J. Biol. Chem., 281, 30289-30298.
[Elliott 2006] Elliott, T.W.; Mitic, N.; Gahan, L.R.; Guddat, L.W.; Schenk, G. Inhibition studies of purple acid phosphatases: implications for the catalytic mechanism (2006), J. Braz. Chem. Soc., 17, 1558-1565.
[McGeary 2009] McGeary, R.P.; Vella, P.; Mak, J.Y.; Guddat, L.W.; Schenk, G. Inhibition of purple acid phosphatase with alpha-alkoxynaphthylmethylphosphonic acids (2009), Bioorg. Med. Chem. Lett., 19, 163-166.
[Kaida 2008] Kaida, R.; Hayashi, T.; Kaneko, T.S. Purple acid phosphatase in the walls of tobacco cells (2008), Phytochemistry, 69, 2546-2551.
[Mohd-Pahmi 2011] Mohd-Pahmi, S.H.; Hussein, W.M.; Schenk, G.; McGeary, R.P. Synthesis, modelling and kinetic assays of potent inhibitors of purple acid phosphatase (2011), Bioorg. Med. Chem. Lett., 21, 3092-3094.
[Crowe 2010] Crowe, E.; Valladares, R.; Vu, C.; Kuznetsova, E.; Gonzalez, C.F. Determination of Francisella tularensis AcpB acid phosphatase substrate preferences (2010), J. Mol. Microbiol. Biotechnol., 19, 198-203.
[Kaida 2010] Kaida, R.; Serada, S.; Norioka, N.; Norioka, S.; Neumetzler, L.; Pauly, M.; Sampedro, J.; Zarra, I.; Hayashi, T.; Kaneko, T.S. Potential role for purple acid phosphatase in the dephosphorylation of wall proteins in tobacco cells (2010), Plant Physiol., 153, 603-610.
[Huang 2012] Huang, S.; Zhang, J.; Ma, Y.; Wei, S.; Huang, L. Characterization of an acid phosphatase responsible for hydrolysis of pyridoxal 5-phosphate in tobacco plants (2012), Plant Physiol. Biochem., 57, 114-119.
[Hussein 2019] Hussein, W.; Feder, D.; Schenk, G.; Guddat, L.; McGeary, R. Synthesis and evaluation of novel purple acid phosphatase inhibitors (2019), MedChemComm, 10, 61-71 .